A lipid-related gene of Mus musculus (LIPID MAPS Proteome Database).

EC Number: 1.3.1.22
Catalytic Activity: A 3-oxo-5-alpha-steroid + NADP(+) = a 3-oxo- Delta(4)-steroid + NADPH.
Function: Converts testosterone into 5-alpha-dihydrotestosterone and progesterone or corticosterone into their corresponding 5- alpha-3-oxosteroids. It plays a central role in sexual differentiation and androgen physiology (By similarity). {ECO:0000250}.
Similarity: Belongs to the steroid 5-alpha reductase family. {ECO:0000305}.
Subcellular Location: Microsome membrane {ECO:0000250}; Multi-pass membrane protein {ECO:0000250}. Endoplasmic reticulum membrane {ECO:0000305}; Multi-pass membrane protein {ECO:0000305}.
KEGG pathways: Steroid hormone biosynthesis
Reactome pathways: Androgen biosynthesis; Metabolism of steroid hormones and vitamin D
GO function: 3-oxo-5-alpha-steroid 4-dehydrogenase activity (ISS); cholestenone 5-alpha-reductase activity (IEA)
GO process: androgen biosynthetic process (IMP); cell differentiation (IEA); sex differentiation (IEA)
GO component: endoplasmic reticulum (IEA); integral component of membrane (IEA)
Domains: 3-oxo-5-alpha-steroid 4-dehydrogenase; 3-oxo-5-alpha-steroid 4-dehydrogenase, C-terminal

Name of this entry: Srd5a1, steroid 5 alpha-reductase 1 (Mus musculus).